Heme O biosynthesis in Photobacterium profundum (strain SS9)

Class: Porphyrin-containing compound metabolism

Sub-pathway: heme O from protoheme
Step 1 of 1: Protoheme IX farnesyltransferase, gene cyoE (PBPRA0174), UniProt Q6LVR2, EC 2.5.1.141
  heme b + (2E,6E)-farnesyl diphosphate + H2O = Fe(II)-heme o + diphosphate [RHEA:28070]
  Location: Cell inner membrane; Multi-pass membrane protein
  Function: Converts heme B (protoheme IX) to heme O by substitution of the vinyl group on carbon 2 of heme B porphyrin ring with a hydroxyethyl farnesyl side group.
  Evidence for the pathway: by sequence model
